(6S)-5,6,7,8-tetrahydrofolyl-(gamma-L-Glu)(n) (cpd43452) in ModelSEED biochemistry

Consumed in:
- ATP + L-Glutamate + (6S)-5,6,7,8-tetrahydrofolyl-(gamma-L-Glu)(n) <=> ADP + Phosphate + H+ + (6S)-5,6,7,8-tetrahydrofolyl-(gamma-L-Glu)(n+1) (rxn48625)
- H+ + Sarcosine + oxidized [electron-transfer flavoprotein] + (6S)-5,6,7,8-tetrahydrofolyl-(gamma-L-Glu)(n) <=> Glycine + Reduced electron-transferring flavoprotein + (6R)-5,10-methylenetetrahydrofolyl-(gamma-L-Glu)(n) (rxn49305)
- Sesamin + (6S)-5,6,7,8-tetrahydrofolyl-(gamma-L-Glu)(n) <=> (+)-demethylpiperitol + (6R)-5,10-methylenetetrahydrofolyl-(gamma-L-Glu)(n) (rxn51295)
- (+)-demethylpiperitol + (6S)-5,6,7,8-tetrahydrofolyl-(gamma-L-Glu)(n) <=> (+)-didemethylpinoresinol + (6R)-5,10-methylenetetrahydrofolyl-(gamma-L-Glu)(n) (rxn53307)
- H+ + Dimethylglycine + oxidized [electron-transfer flavoprotein] + (6S)-5,6,7,8-tetrahydrofolyl-(gamma-L-Glu)(n) <=> Sarcosine + Reduced electron-transferring flavoprotein + (6R)-5,10-methylenetetrahydrofolyl-(gamma-L-Glu)(n) (rxn53372)
- (6S)-5,6,7,8-tetrahydrofolyl-(gamma-L-Glu)(n) <=> Tetrahydrofolate (rxn54158)